MNXR146070: Phosphatidylinositol 5-kinase

Reaction: ATP (MNXM3) + 1-phosphatidyl-1D-myo-inositol(1-) (MNXM730338) = ADP (MNXM40333) + 1-phosphatidyl-1D-myo-inositol 5-phosphate(3-) (MNXM726048)
Not balanced or not checked.
Compounds:
- ATP (MNXM3; chebi:30616), C10H12N5O13P3, charge -4, SMILES NC1=NC=NC2=C1N=CN2[C@@H]1O[C@H](COP(=O)([O-])OP(=O)([O-])OP(=O)([O-])[O-])[C@@H](O)[C@H]1O
- 1-phosphatidyl-1D-myo-inositol(1-) (MNXM730338; biggM:pail_cho)
- ADP (MNXM40333; chebi:456216), C10H12N5O10P2, charge -3, SMILES NC1=NC=NC2=C1N=CN2[C@@H]1O[C@H](COP(=O)([O-])OP(=O)([O-])[O-])[C@@H](O)[C@H]1O
- 1-phosphatidyl-1D-myo-inositol 5-phosphate(3-) (MNXM726048; biggM:pail5p_cho)
EC numbers: 2.7.1.150 (1-phosphatidylinositol-3-phosphate 5-kinase)

The same reaction in each source database:
- BiGG PIK5_cho (Phosphatidylinositol 5-kinase): ADP C10H12N5O10P2 + H+ + 1-phosphatidyl-1D-myo-inositol 5-phosphate(3-) = ATP C10H12N5O13P3 + 1-phosphatidyl-1D-myo-inositol(1-)
- BiGG PIK5n_cho (Phosphatidylinositol 5-kinase, nuclear): ADP C10H12N5O10P2 + H+ + 1-phosphatidyl-1D-myo-inositol 5-phosphate(3-) = ATP C10H12N5O13P3 + 1-phosphatidyl-1D-myo-inositol(1-)
- BiGG RE1441G (RE1441): ADP C10H12N5O10P2 + H+ + 1-phosphatidyl-1D-myo-inositol 5-phosphate(3-) = ATP C10H12N5O13P3 + 1-phosphatidyl-1D-myo-inositol(1-)
- BiGG RE1441R (RE1441): H+ + ADP C10H12N5O10P2 + 1-phosphatidyl-1D-myo-inositol 5-phosphate(3-) = ATP C10H12N5O13P3 + 1-phosphatidyl-1D-myo-inositol(1-)
